anthranilate synthase / indole-3-glycerol phosphate synthase
KEGG ortholog K01656
Symbol: TRP3
EC: 4.1.3.27, 4.1.1.48

[Reactions catalysed]
* Chorismate + Ammonia <=> Anthranilate + Pyruvate + H2O (R00985)
* Chorismate + L-Glutamine <=> Anthranilate + Pyruvate + L-Glutamate (R00986)
* 1-(2-Carboxyphenylamino)-1-deoxy-D-ribulose 5-phosphate <=> Indoleglycerol phosphate + CO2 + H2O (R03508)

[Pathways]
* Phenylalanine, tyrosine and tryptophan biosynthesis (map00400)
* Metabolic pathways (map01100)
* Biosynthesis of secondary metabolites (map01110)
* Biosynthesis of amino acids (map01230)

[Modules]
* Tryptophan biosynthesis, chorismate => tryptophan (M00023)

[Functional classification]
* Enzymes > 4. Lyases > 4.1  Carbon-carbon lyases > 4.1.1  Carboxy-lyases > 4.1.1.48  indole-3-glycerol-phosphate synthase
* Enzymes > 4. Lyases > 4.1  Carbon-carbon lyases > 4.1.3  Oxo-acid-lyases > 4.1.3.27  anthranilate synthase

[Genes in model organisms]
* Saccharomyces cerevisiae (budding yeast): TRP3

[Cross-references]
* COG: COG0512 COG0134
* GO: 0004049 0004425

[References]
* Zalkin H et al. Nucleotide sequence of Saccharomyces cerevisiae genes TRP2 and TRP3 encoding bifunctional anthranilate synthase: indole-3-glycerol phosphate synthase. J Biol Chem 259:3985-92 (1984) PMID:6323449
